Possible Homo sapiens genes, matched automatically to the figure's text: DUOX2, NOX4, CCND1, CDK4

Caption: Proposed model for the role of NOX4 and DUOX2 in promoting cell cycle entry.
Paper: The NADPH oxidases NOX4 and DUOX2 regulate cell cycle entry via a p53-dependent pathway. Annette Salmeen, et al. Oncogene. 2010 Aug 5;29(31):4473-4484. PMC2916958, Figure 7
Pathway figure: Proposed model for the role of NOX4 and DUOX2 in promoting cell cycle entry
